EC 1.14.13.77: taxane 13alpha-hydroxylase (BRENDA)
Reaction: taxa-4(20),11-dien-5alpha-ol + NADPH + H+ + O2 = taxa-4(20),11-dien-5alpha,13alpha-diol + NADP+ + H2O
Class: Oxidoreductases > Acting on paired donors, with incorporation or reduction of molecular oxygen > With NADH or NADPH as one donor, and incorporation of one atom of oxygen into the other donor
Synonyms: cytochrome P450 taxoid 13alpha-hydroxylase, taxoid 13alpha-hydroxylase, THY13a